Regulon: RbsR regulon
Species: Bacillus amyloliquefaciens FZB42
Database: RegPrecise 3
Biological process: Ribose utilization
Effector: Ribose
Regulator family: LacI
Regulator locus tag: RBAM_033080
Regulog: RbsR - Bacillales
Regulator type: Transcription factor
Regulation mode: repressor
Size: 6 genes in 1 operons
Method: comparative genomics reconstruction; positions are relative to the first gene's start codon

Regulated operons:
- rbsR-rbsK-rbsD-rbsA-rbsC-rbsB. Site: TTATGTAAACGGTTACATAG at -35 (score 6.3). Genes: rbsR (RBAM_033080): Transcriptional repressor of ribose utilization, LacI family; rbsK (RBAM_033090): Ribokinase (EC 2.7.1.15); rbsD (RBAM_033100): D-ribose pyranase (D-ribose mutarotase) (EC 5.5.1.n1); rbsA (RBAM_033110): Ribose ABC transport system, ATP-binding protein RbsA (TC 3.A.1.2.1); rbsC (RBAM_033120): Ribose ABC transport system, permease protein RbsC (TC 3.A.1.2.1); rbsB (RBAM_033130): Ribose ABC transport system, periplasmic ribose-binding protein RbsB (TC 3.A.1.2.1).
